Abbreviated pathway to illustrate cGMP production and its role in oocyte meiotic arrest
Bidirectional communication between oocytes and ovarian follicular somatic cells is required for meiotic arrest of mammalian oocytes. Karen Wigglesworth, et al. Proc Natl Acad Sci U S A. 2013 Sep 24;110(39):E3723-E3729. PMC3785791, F1

Abbreviated pathway to illustrate cGMP production and its role in oocyte meiotic arrest. The action of IMPDH, which converts IMP to GMP, is blocked by mizoribine. However, the inhibitory effect of mizoribine can be bypassed by addition of exogenous guanosine downstream of IMPDH inhibition. NPR2 is a guanylyl cyclase activated by the ligand NPPC and produces cGMP from GTP. cGMP enters the oocyte via gap junctions, represented by the heavy line at the point of entry of cGMP to the oocyte. Within the oocyte, cGMP inhibits PDE3A, a cAMP phosphodiesterase, which, if uninhibited, would degrade oocyte cAMP and cause the resumption of meiosis. IMP can be produced either by de novo pathways or by salvage of hypoxanthine. However, as indicated in the text, little salvaged hypoxanthine is converted to guanylyl metabolites in COCs (, ) but rather may promote the de novo synthesis of IMP or prevent its loss from availability for conversion to GMP by IMPDH.

Automatic matches of the figure's words to Homo sapiens gene names (unchecked): NPPC, NPR2, PDE3A
